Ligand: Met-Lys-bradykinin
Type: peptide

Targets:
- B1 receptor [BDKRB1] (agonist, full agonist; pIC50 7.1; human; PMID 8063797)
- B2 receptor [Bdkrb2] (agonist, full agonist; pIC50 8.4; mouse; PMID 8302267)
- B2 receptor [BDKRB2] (agonist, full agonist; pIC50 8.7; human; PMID 8302267)